Hoxb5 (MGI:MGI:96186)
GO-CAM causal activity model. Organism: Mus musculus.

Annotated activities:
- Hoxb5 has DNA binding [direct assay: PMID 12897140]
- Hoxb5 has DNA-binding transcription factor activity [direct assay: PMID 12897140]
- Hoxb5 acts causally upstream of or within embryonic skeletal system development (results in development of C7 vertebra) [genetic interaction: PMID 17626057]
- Hoxb5 acts causally upstream of or within anterior/posterior pattern specification (occurs in C4 vertebra) [genetic interaction: PMID 17626057]
- Hoxb5 acts causally upstream of or within anterior/posterior pattern specification (occurs in C6 vertebra) [genetic interaction: PMID 17626057]
- Hoxb5 acts causally upstream of or within embryonic skeletal system development (results in development of T2 vertebra) [genetic interaction: PMID 17626057]
- Hoxb5 acts causally upstream of or within endothelial cell differentiation [direct assay: PMID 12897140]
- Hoxb5 acts causally upstream of or within embryonic skeletal system development (results in development of C6 vertebra) [genetic interaction: PMID 17626057]
- Hoxb5 acts causally upstream of or within anterior/posterior pattern specification (occurs in C7 vertebra) [genetic interaction: PMID 17626057]
- Hoxb5 acts causally upstream of or within embryonic skeletal system development (results in development of C3 vertebra) [genetic interaction: PMID 17626057]
- Hoxb5 acts causally upstream of or within anterior/posterior pattern specification (occurs in axial skeleton) [genetic interaction: PMID 7828847]
- Hoxb5 acts causally upstream of or within embryonic skeletal system development (results in development of C5 vertebra) [genetic interaction: PMID 17626057]
- Hoxb5 acts causally upstream of or within anterior/posterior pattern specification (occurs in T2 vertebra) [genetic interaction: PMID 17626057]
- Hoxb5 acts causally upstream of or within regulation of DNA-templated transcription [direct assay: PMID 12897140]
- Hoxb5 acts causally upstream of or within embryonic skeletal system morphogenesis [genetic interaction: PMID 10885747]
- Hoxb5 acts causally upstream of or within embryonic skeletal system development (results in development of sternum) [genetic interaction: PMID 17626057]
- Hoxb5 acts causally upstream of or within anterior/posterior pattern specification (occurs in vertebral column) [genetic interaction: PMID 10885747]
- Hoxb5 acts causally upstream of or within anterior/posterior pattern specification (occurs in T1 vertebra) [genetic interaction: PMID 17626057]
- Hoxb5 acts causally upstream of or within embryonic skeletal system development (results in development of T1 vertebra) [genetic interaction: PMID 17626057]
- Hoxb5 acts causally upstream of or within anterior/posterior pattern specification (occurs in sternum) [genetic interaction: PMID 17626057]
- Hoxb5 acts causally upstream of or within anterior/posterior pattern specification (occurs in C3 vertebra) [genetic interaction: PMID 17626057]
- Hoxb5 acts causally upstream of or within embryonic skeletal system development (results in development of rib) [genetic interaction: PMID 17626057]
- Hoxb5 acts causally upstream of or within anterior/posterior pattern specification (occurs in C5 vertebra) [genetic interaction: PMID 17626057]
- Hoxb5 acts causally upstream of or within embryonic skeletal system development (results in development of C4 vertebra) [genetic interaction: PMID 17626057]
- Hoxb5 acts causally upstream of or within anterior/posterior pattern specification (occurs in rib) [genetic interaction: PMID 17626057]
Other statements:
- Hoxb5 (located in nucleus (part of gut; part of neuron)) [direct assay: PMID 10579975]
- Hoxb5 (located in nucleus (part of head mesenchyme derived from neural crest)) [direct assay: PMID 1353982]
- Hoxb5 (located in nucleus (part of head somite)) [direct assay: PMID 1353982]
- Hoxb5 (located in nucleus (part of hindgut)) [direct assay: PMID 1353982]
- Hoxb5 (located in nucleus (part of lung)) [direct assay: PMID 1353982]
- Hoxb5 (located in nucleus (part of neural tube)) [direct assay: PMID 1353982]
- Hoxb5 (located in nucleus (part of stomach)) [direct assay: PMID 1353982]
- Hoxb5 (located in nucleus (part of trunk somite)) [direct assay: PMID 1353982]